Folic Acid (part 35 of 43)
Mus musculus, Comparative Toxicogenomics Database, MeSH D005492

- [1,2-Dimethylhydrazine co-treated with Folic Acid] results in decreased expression of SLIRP mRNA (PMID 22206623)
- [Methionine deficiency co-treated with Choline deficiency co-treated with Folic Acid deficiency] results in increased expression of SLIT2 mRNA (PMID 20938992)
- [Methionine deficiency co-treated with Choline deficiency co-treated with Folic Acid deficiency] results in increased methylation of SLIT3 gene (PMID 20938992)
- [Methionine deficiency co-treated with Choline deficiency co-treated with Folic Acid deficiency] results in decreased methylation of SLITRK4 gene (PMID 20938992)
- [Methionine deficiency co-treated with Choline deficiency co-treated with Folic Acid deficiency] results in decreased methylation of SLK gene (PMID 20938992)
- [1,2-Dimethylhydrazine co-treated with Folic Acid] results in increased expression of SLTM mRNA (PMID 22206623)
- [Methionine deficiency co-treated with Choline deficiency co-treated with Folic Acid deficiency] results in decreased methylation of SLTM gene (PMID 20938992)
- Folic Acid inhibits the reaction [1,2-Dimethylhydrazine results in decreased expression of SLX1B mRNA] (PMID 22206623)
- 6,7-dimethyl-2-(2E)-3-(1-methyl-2-phenyl-1H-pyrrolo(2,3-b)pyridin-3-yl-prop-2-enoyl)-1,2,3,4-tetrahydroisoquinoline hydrochloride inhibits the reaction [Folic Acid results in increased phosphorylation of SMAD3 protein] (PMID 31447676)
- [Methionine deficiency co-treated with Choline deficiency co-treated with Folic Acid deficiency] results in decreased methylation of SMAD3 gene (PMID 20938992)
- [pyrazolanthrone co-treated with 6,7-dimethyl-2-(2E)-3-(1-methyl-2-phenyl-1H-pyrrolo(2,3-b)pyridin-3-yl-prop-2-enoyl)-1,2,3,4-tetrahydroisoquinoline hydrochloride] inhibits the reaction [Folic Acid results in increased phosphorylation of SMAD3 protein] (PMID 31447676)
- [1,2-Dimethylhydrazine co-treated with Folic Acid] results in decreased expression of SMAD4 mRNA (PMID 22206623)
- [1,2-Dimethylhydrazine co-treated with Folic Acid] results in decreased expression of SMAD6 mRNA (PMID 22206623)
- [Methionine deficiency co-treated with Choline deficiency co-treated with Folic Acid deficiency] results in decreased methylation of SMAD6 gene (PMID 20938992)
- Decitabine promotes the reaction [Folic Acid results in decreased expression of SMAD7 mRNA] (PMID 39617304)
- [Methionine deficiency co-treated with Choline deficiency co-treated with Folic Acid deficiency] results in decreased methylation of SMAD7 gene (PMID 20938992)
- trichostatin A inhibits the reaction [Folic Acid results in decreased expression of SMAD7 mRNA] (PMID 39617304)
- [1,2-Dimethylhydrazine co-treated with Folic Acid] results in decreased expression of SMAP1 mRNA (PMID 22206623)
- [1,2-Dimethylhydrazine co-treated with Folic Acid] results in decreased expression of SMAP2 mRNA (PMID 22206623)
- [Methionine deficiency co-treated with Choline deficiency co-treated with Folic Acid deficiency] results in decreased expression of SMARCA2 mRNA (PMID 20938992)
- [Methionine deficiency co-treated with Choline deficiency co-treated with Folic Acid deficiency] results in increased methylation of and results in decreased expression of SMARCA2 (PMID 20938992)
- [Methionine deficiency co-treated with Choline deficiency co-treated with Folic Acid deficiency] results in increased methylation of SMARCA2 gene (PMID 20938992)
- [1,2-Dimethylhydrazine co-treated with Folic Acid] results in increased expression of SMARCA5 mRNA (PMID 22206623)
- Folic Acid inhibits the reaction [1,2-Dimethylhydrazine results in increased expression of SMARCAL1 mRNA] (PMID 22206623)
- [1,2-Dimethylhydrazine co-treated with Folic Acid] results in decreased expression of SMARCB1 mRNA (PMID 22206623)
- [1,2-Dimethylhydrazine co-treated with Folic Acid] results in increased expression of SMARCC2 mRNA (PMID 22206623)
- [1,2-Dimethylhydrazine co-treated with Folic Acid] results in decreased expression of SMARCD2 mRNA (PMID 22206623)
- [1,2-Dimethylhydrazine co-treated with Folic Acid] results in increased expression of SMC1A mRNA (PMID 22206623)
- [1,2-Dimethylhydrazine co-treated with Folic Acid] results in increased expression of SMC3 mRNA (PMID 22206623)
- [1,2-Dimethylhydrazine co-treated with Folic Acid] results in decreased expression of SMDT1 mRNA (PMID 22206623)
- [1,2-Dimethylhydrazine co-treated with Folic Acid] results in increased expression of SMG5 mRNA (PMID 22206623)
- [1,2-Dimethylhydrazine co-treated with Folic Acid] results in increased expression of SMG7 mRNA (PMID 22206623)
- [1,2-Dimethylhydrazine co-treated with Folic Acid] results in decreased expression of SMG9 mRNA (PMID 22206623)
- [1,2-Dimethylhydrazine co-treated with Folic Acid] results in decreased expression of SMIM10L1 mRNA (PMID 22206623)
- [1,2-Dimethylhydrazine co-treated with Folic Acid] results in decreased expression of SMIM10L2A mRNA (PMID 22206623)
- [1,2-Dimethylhydrazine co-treated with Folic Acid] results in decreased expression of SMIM11 mRNA (PMID 22206623)
- [1,2-Dimethylhydrazine co-treated with Folic Acid] results in decreased expression of SMIM12 mRNA (PMID 22206623)
- [1,2-Dimethylhydrazine co-treated with Folic Acid] results in increased expression of SMIM13 mRNA (PMID 22206623)
- [1,2-Dimethylhydrazine co-treated with Folic Acid] results in decreased expression of SMIM14 mRNA (PMID 22206623)
- [1,2-Dimethylhydrazine co-treated with Folic Acid] results in decreased expression of SMIM15 mRNA (PMID 22206623)
- [1,2-Dimethylhydrazine co-treated with Folic Acid] results in decreased expression of SMIM20 mRNA (PMID 22206623)
- [1,2-Dimethylhydrazine co-treated with Folic Acid] results in decreased expression of SMIM3 mRNA (PMID 22206623)
- [1,2-Dimethylhydrazine co-treated with Folic Acid] results in decreased expression of SMIM7 mRNA (PMID 22206623)
- [1,2-Dimethylhydrazine co-treated with Folic Acid] results in decreased expression of SMIM8 mRNA (PMID 22206623)
- [1,2-Dimethylhydrazine co-treated with Folic Acid] results in decreased expression of SMNDC1 mRNA (PMID 22206623)
- [1,2-Dimethylhydrazine co-treated with Folic Acid] results in increased expression of SMO mRNA (PMID 22206623)
- [Methionine deficiency co-treated with Choline deficiency co-treated with Folic Acid deficiency] results in decreased methylation of SMO gene (PMID 20938992)
- [1,2-Dimethylhydrazine co-treated with Folic Acid] results in increased expression of SMOC2 mRNA (PMID 22206623)
- [Methionine deficiency co-treated with Choline deficiency co-treated with Folic Acid deficiency] results in increased expression of SMOC2 mRNA (PMID 20938992)
- Folic Acid inhibits the reaction [1,2-Dimethylhydrazine results in increased expression of SMOX mRNA] (PMID 22206623)
- [Methionine deficiency co-treated with Choline deficiency co-treated with Folic Acid deficiency] results in increased expression of SMOX mRNA (PMID 20938992)
- [1,2-Dimethylhydrazine co-treated with Folic Acid] results in decreased expression of SMPD1 mRNA (PMID 22206623)
- SMPD1 protein affects the susceptibility to Folic Acid deficiency (PMID 21893018)
- Folic Acid inhibits the reaction [1,2-Dimethylhydrazine results in increased expression of SMPD2 mRNA] (PMID 22206623)
- [1,2-Dimethylhydrazine co-treated with Folic Acid] results in decreased expression of SMPD3 mRNA (PMID 22206623)
- [Methionine deficiency co-treated with Choline deficiency co-treated with Folic Acid deficiency] results in increased expression of SMPD3 mRNA (PMID 20938992)
- [1,2-Dimethylhydrazine co-treated with Folic Acid] results in decreased expression of SMPDL3A mRNA (PMID 22206623)
- [Methionine deficiency co-treated with Choline deficiency co-treated with Folic Acid deficiency] results in increased methylation of SMPDL3A gene (PMID 20938992)
- Folic Acid inhibits the reaction [1,2-Dimethylhydrazine results in increased expression of SMU1 mRNA] (PMID 22206623)
- [Methionine deficiency co-treated with Choline deficiency co-treated with Folic Acid deficiency] results in decreased methylation of SMURF2 gene (PMID 20938992)
- [1,2-Dimethylhydrazine co-treated with Folic Acid] results in decreased expression of SMYD1 mRNA (PMID 22206623)
- Folic Acid inhibits the reaction [1,2-Dimethylhydrazine results in increased expression of SMYD2 mRNA] (PMID 22206623)
- [Methionine deficiency co-treated with Choline deficiency co-treated with Folic Acid deficiency] results in increased expression of SNAI1 mRNA (PMID 20938992)
- [Methionine deficiency co-treated with Choline deficiency co-treated with Folic Acid deficiency] results in decreased methylation of SNAP29 gene (PMID 20938992)
- [1,2-Dimethylhydrazine co-treated with Folic Acid] results in decreased expression of SNAP47 mRNA (PMID 22206623)
- [1,2-Dimethylhydrazine co-treated with Folic Acid] results in increased expression of SNAPC2 mRNA (PMID 22206623)
- [Methionine deficiency co-treated with Choline deficiency co-treated with Folic Acid deficiency] results in decreased methylation of SNAPC3 gene (PMID 20938992)
- [1,2-Dimethylhydrazine co-treated with Folic Acid] results in decreased expression of SNAPC5 mRNA (PMID 22206623)
- [1,2-Dimethylhydrazine co-treated with Folic Acid] results in decreased expression of SNAPIN mRNA (PMID 22206623)
- [Methionine deficiency co-treated with Choline deficiency co-treated with Folic Acid deficiency] results in increased methylation of SNCB gene (PMID 20938992)
- [1,2-Dimethylhydrazine co-treated with Folic Acid] results in decreased expression of SND1 mRNA (PMID 22206623)
- [Methionine deficiency co-treated with Choline deficiency co-treated with Folic Acid deficiency] results in increased methylation of SNED1 gene (PMID 20938992)
- [1,2-Dimethylhydrazine co-treated with Folic Acid] results in decreased expression of SNHG16 mRNA (PMID 22206623)
- [1,2-Dimethylhydrazine co-treated with Folic Acid] results in decreased expression of SNHG3 mRNA (PMID 22206623)
- [1,2-Dimethylhydrazine co-treated with Folic Acid] results in increased expression of SNN mRNA (PMID 22206623)
- [Methionine deficiency co-treated with Choline deficiency co-treated with Folic Acid deficiency] results in increased expression of SNN mRNA (PMID 20938992)
- [1,2-Dimethylhydrazine co-treated with Folic Acid] results in decreased expression of SNORD123 mRNA (PMID 22206623)
- [1,2-Dimethylhydrazine co-treated with Folic Acid] results in increased expression of SNPH mRNA (PMID 22206623)
- [1,2-Dimethylhydrazine co-treated with Folic Acid] results in decreased expression of SNRK mRNA (PMID 22206623)
- Folic Acid inhibits the reaction [1,2-Dimethylhydrazine results in increased expression of SNRNP200 mRNA] (PMID 22206623)
- [1,2-Dimethylhydrazine co-treated with Folic Acid] results in decreased expression of SNRNP25 mRNA (PMID 22206623)
- [1,2-Dimethylhydrazine co-treated with Folic Acid] results in decreased expression of SNRNP27 mRNA (PMID 22206623)
- [1,2-Dimethylhydrazine co-treated with Folic Acid] results in decreased expression of SNRNP35 mRNA (PMID 22206623)
- [1,2-Dimethylhydrazine co-treated with Folic Acid] results in decreased expression of SNRNP40 mRNA (PMID 22206623)
- [1,2-Dimethylhydrazine co-treated with Folic Acid] results in decreased expression of SNRNP70 mRNA (PMID 22206623)
- Folic Acid inhibits the reaction [1,2-Dimethylhydrazine results in increased expression of SNRPA1 mRNA] (PMID 22206623)
- Folic Acid inhibits the reaction [1,2-Dimethylhydrazine results in increased expression of SNRPB mRNA] (PMID 22206623)
- [Methionine deficiency co-treated with Choline deficiency co-treated with Folic Acid deficiency] results in decreased methylation of SNRPB gene (PMID 20938992)
- [1,2-Dimethylhydrazine co-treated with Folic Acid] results in decreased expression of SNRPC mRNA (PMID 22206623)
- Folic Acid inhibits the reaction [1,2-Dimethylhydrazine results in increased expression of SNRPD1 mRNA] (PMID 22206623)
- [1,2-Dimethylhydrazine co-treated with Folic Acid] results in increased expression of SNRPD2 mRNA (PMID 22206623)
- [1,2-Dimethylhydrazine co-treated with Folic Acid] results in decreased expression of SNRPD3 mRNA (PMID 22206623)
- [1,2-Dimethylhydrazine co-treated with Folic Acid] results in decreased expression of SNRPE mRNA (PMID 22206623)
- Folic Acid inhibits the reaction [1,2-Dimethylhydrazine results in increased expression of SNRPF mRNA] (PMID 22206623)
- [1,2-Dimethylhydrazine co-treated with Folic Acid] results in decreased expression of SNRPG mRNA (PMID 22206623)
- [Methionine deficiency co-treated with Choline deficiency co-treated with Folic Acid deficiency] results in decreased methylation of SNRPG gene (PMID 20938992)
- Folic Acid inhibits the reaction [1,2-Dimethylhydrazine results in increased expression of SNRPN mRNA] (PMID 22206623)
- [1,2-Dimethylhydrazine co-treated with Folic Acid] results in increased expression of SNTA1 mRNA (PMID 22206623)
- [1,2-Dimethylhydrazine co-treated with Folic Acid] results in decreased expression of SNU13 mRNA (PMID 22206623)
- [Methionine deficiency co-treated with Choline deficiency co-treated with Folic Acid deficiency] results in increased methylation of SNU13 gene (PMID 20938992)
- [1,2-Dimethylhydrazine co-treated with Folic Acid] results in decreased expression of SNUPN mRNA (PMID 22206623)
- Folic Acid inhibits the reaction [1,2-Dimethylhydrazine results in increased expression of SNW1 mRNA] (PMID 22206623)
- [Methionine deficiency co-treated with Choline deficiency co-treated with Folic Acid deficiency] results in decreased methylation of SNW1 gene (PMID 20938992)
- [1,2-Dimethylhydrazine co-treated with Folic Acid] results in decreased expression of SNX1 mRNA (PMID 22206623)
- [1,2-Dimethylhydrazine co-treated with Folic Acid] results in increased expression of SNX11 mRNA (PMID 22206623)
- [1,2-Dimethylhydrazine co-treated with Folic Acid] results in decreased expression of SNX12 mRNA (PMID 22206623)
- [1,2-Dimethylhydrazine co-treated with Folic Acid] results in decreased expression of SNX14 mRNA (PMID 22206623)
- [1,2-Dimethylhydrazine co-treated with Folic Acid] results in decreased expression of SNX15 mRNA (PMID 22206623)
- [1,2-Dimethylhydrazine co-treated with Folic Acid] results in decreased expression of SNX17 mRNA (PMID 22206623)
- [Methionine deficiency co-treated with Choline deficiency co-treated with Folic Acid deficiency] results in increased methylation of SNX19 gene (PMID 20938992)
- Folic Acid inhibits the reaction [1,2-Dimethylhydrazine results in increased expression of SNX20 mRNA] (PMID 22206623)
- [Methionine deficiency co-treated with Choline deficiency co-treated with Folic Acid deficiency] results in decreased methylation of SNX22 gene (PMID 20938992)
- [1,2-Dimethylhydrazine co-treated with Folic Acid] results in decreased expression of SNX25 mRNA (PMID 22206623)
- [1,2-Dimethylhydrazine co-treated with Folic Acid] results in decreased expression of SNX3 mRNA (PMID 22206623)
- Folic Acid inhibits the reaction [1,2-Dimethylhydrazine results in decreased expression of SNX32 mRNA] (PMID 22206623)
- Folic Acid inhibits the reaction [1,2-Dimethylhydrazine results in increased expression of SNX33 mRNA] (PMID 22206623)
- [1,2-Dimethylhydrazine co-treated with Folic Acid] results in decreased expression of SNX5 mRNA (PMID 22206623)
- [1,2-Dimethylhydrazine co-treated with Folic Acid] results in decreased expression of SNX6 mRNA (PMID 22206623)
- [1,2-Dimethylhydrazine co-treated with Folic Acid] results in decreased expression of SNX7 mRNA (PMID 22206623)
- [1,2-Dimethylhydrazine co-treated with Folic Acid] results in increased expression of SNX8 mRNA (PMID 22206623)
- [Methionine deficiency co-treated with Choline deficiency co-treated with Folic Acid deficiency] results in decreased methylation of and results in increased expression of SNX8 (PMID 20938992)
- [Methionine deficiency co-treated with Choline deficiency co-treated with Folic Acid deficiency] results in decreased methylation of SNX8 gene (PMID 20938992)
- [Methionine deficiency co-treated with Choline deficiency co-treated with Folic Acid deficiency] results in decreased expression of SNX9 mRNA (PMID 20938992)
- [Methionine deficiency co-treated with Choline deficiency co-treated with Folic Acid deficiency] results in increased expression of SOAT1 mRNA (PMID 20938992)
- [1,2-Dimethylhydrazine co-treated with Folic Acid] results in increased expression of SOBP mRNA (PMID 22206623)
- [Methionine deficiency co-treated with Choline deficiency co-treated with Folic Acid deficiency] results in decreased methylation of SOBP gene (PMID 20938992)
- Folic Acid inhibits the reaction [lipopolysaccharide, E coli O55-B5 results in decreased expression of SOCS1 mRNA] (PMID 27738387)
- Folic Acid inhibits the reaction [lipopolysaccharide, E coli O55-B5 results in decreased expression of SOCS1 protein] (PMID 27738387)
- [Methionine deficiency co-treated with Choline deficiency co-treated with Folic Acid deficiency] results in decreased expression of SOCS1 protein (PMID 20548288)
- [Methionine deficiency co-treated with Choline deficiency co-treated with Folic Acid deficiency] results in decreased methylation of SOCS1 gene (PMID 20938992)
- [Methionine co-treated with Choline co-treated with Folic Acid co-treated with Betaine co-treated with Vitamin B 12 co-treated with Zinc] results in decreased expression of SOCS2 mRNA (PMID 33549593)
- [Methionine deficiency co-treated with Choline deficiency co-treated with Folic Acid deficiency] results in decreased methylation of and results in increased expression of SOCS2 (PMID 20938992)
- [Methionine deficiency co-treated with Choline deficiency co-treated with Folic Acid deficiency] results in decreased methylation of SOCS2 gene (PMID 20938992)
- [Methionine deficiency co-treated with Choline deficiency co-treated with Folic Acid deficiency] results in increased expression of SOCS2 mRNA (PMID 20938992)
- Folic Acid inhibits the reaction [1,2-Dimethylhydrazine results in increased expression of SOCS3 mRNA] (PMID 22206623)
- Folic Acid inhibits the reaction [lipopolysaccharide, E coli O55-B5 results in decreased expression of SOCS3 mRNA] (PMID 27738387)
- Folic Acid inhibits the reaction [lipopolysaccharide, E coli O55-B5 results in decreased expression of SOCS3 protein] (PMID 27738387)
- [1,2-Dimethylhydrazine co-treated with Folic Acid] results in decreased expression of SOCS5 mRNA (PMID 22206623)
- [Methionine deficiency co-treated with Choline deficiency co-treated with Folic Acid deficiency] results in increased methylation of SOCS6 gene (PMID 20938992)
- [1,2-Dimethylhydrazine co-treated with Folic Acid] results in decreased expression of SOD1 mRNA (PMID 22206623)
- [Choline deficiency co-treated with Folic Acid deficiency] results in decreased expression of SOD1 protein (PMID 23439872)
- [1,2-Dimethylhydrazine co-treated with Folic Acid] results in decreased expression of SOD2 mRNA (PMID 22206623)
- [Choline deficiency co-treated with Folic Acid deficiency] results in decreased expression of SOD2 protein (PMID 23439872)
- [1,2-Dimethylhydrazine co-treated with Folic Acid] results in decreased expression of SON mRNA (PMID 22206623)
- Folic Acid inhibits the reaction [1,2-Dimethylhydrazine results in decreased expression of SORBS1 mRNA] (PMID 22206623)
- [Methionine deficiency co-treated with Choline deficiency co-treated with Folic Acid deficiency] results in decreased methylation of SORBS3 gene (PMID 20938992)
- [1,2-Dimethylhydrazine co-treated with Folic Acid] results in decreased expression of SORCS2 mRNA (PMID 22206623)
- [Methionine deficiency co-treated with Choline deficiency co-treated with Folic Acid deficiency] results in increased methylation of SORCS2 gene (PMID 20938992)
- [Methionine deficiency co-treated with Choline deficiency co-treated with Folic Acid deficiency] results in decreased methylation of SORCS3 gene (PMID 20938992)
- [1,2-Dimethylhydrazine co-treated with Folic Acid] results in decreased expression of SOS2 mRNA (PMID 22206623)
- [Methionine deficiency co-treated with Choline deficiency co-treated with Folic Acid deficiency] results in increased expression of SOWAHB mRNA (PMID 20938992)
- [Methionine deficiency co-treated with Choline deficiency co-treated with Folic Acid deficiency] results in decreased methylation of SOX1 gene (PMID 20938992)
- [1,2-Dimethylhydrazine co-treated with Folic Acid] results in increased expression of SOX10 mRNA (PMID 22206623)
- [Methionine deficiency co-treated with Choline deficiency co-treated with Folic Acid deficiency] results in increased methylation of SOX11 gene (PMID 20938992)
- [Methionine deficiency co-treated with Choline deficiency co-treated with Folic Acid deficiency] results in increased methylation of SOX12 gene (PMID 20938992)
- Folic Acid inhibits the reaction [1,2-Dimethylhydrazine results in increased expression of SOX18 mRNA] (PMID 22206623)
- [Methionine deficiency co-treated with Choline deficiency co-treated with Folic Acid deficiency] results in increased methylation of SOX18 gene (PMID 20938992)
- Folic Acid inhibits the reaction [sodium arsenite results in decreased expression of SOX2 protein] (PMID 39720976)
- Sorafenib inhibits the reaction [Folic Acid inhibits the reaction [sodium arsenite results in decreased expression of SOX2 protein]] (PMID 39720976)
- [Methionine deficiency co-treated with Choline deficiency co-treated with Folic Acid deficiency] results in increased methylation of SOX3 gene (PMID 20938992)
- [Methionine deficiency co-treated with Choline deficiency co-treated with Folic Acid deficiency] results in decreased methylation of and results in increased expression of SOX4 (PMID 20938992)
- [Methionine deficiency co-treated with Choline deficiency co-treated with Folic Acid deficiency] results in decreased methylation of SOX4 gene (PMID 20938992)
- [Methionine deficiency co-treated with Choline deficiency co-treated with Folic Acid deficiency] results in increased expression of SOX4 mRNA (PMID 20938992)
- [Methionine deficiency co-treated with Choline deficiency co-treated with Folic Acid deficiency] results in decreased expression of SOX6 mRNA (PMID 20938992)
- [Methionine deficiency co-treated with Choline deficiency co-treated with Folic Acid deficiency] results in decreased methylation of and results in increased expression of SOX9 (PMID 20938992)
- [Methionine deficiency co-treated with Choline deficiency co-treated with Folic Acid deficiency] results in decreased methylation of SOX9 gene (PMID 20938992)
- [Methionine deficiency co-treated with Choline deficiency co-treated with Folic Acid deficiency] results in increased expression of SOX9 mRNA (PMID 20938992)
- [Methionine deficiency co-treated with Choline deficiency co-treated with Folic Acid deficiency] results in decreased methylation of SP1 gene (PMID 20938992)
- [Folic Acid co-treated with Ascorbic Acid co-treated with beta-glycerophosphoric acid] results in increased expression of SP7 mRNA (PMID 32324263)
- [Folic Acid co-treated with Ascorbic Acid co-treated with beta-glycerophosphoric acid] results in increased expression of SP7 protein (PMID 32324263)
- [Methionine deficiency co-treated with Choline deficiency co-treated with Folic Acid deficiency] results in decreased methylation of SP8 gene (PMID 20938992)
- [Methionine deficiency co-treated with Choline deficiency co-treated with Folic Acid deficiency] results in increased expression of SPACA1 mRNA (PMID 20938992)
- [Methionine deficiency co-treated with Choline deficiency co-treated with Folic Acid deficiency] results in increased methylation of SPACA6 gene (PMID 20938992)
- [Methionine deficiency co-treated with Choline deficiency co-treated with Folic Acid deficiency] results in decreased methylation of SPAG1 gene (PMID 20938992)
- [Methionine deficiency co-treated with Choline deficiency co-treated with Folic Acid deficiency] results in increased methylation of SPAG4 gene (PMID 20938992)
- [1,2-Dimethylhydrazine co-treated with Folic Acid] results in increased expression of SPAG7 mRNA (PMID 22206623)
- [Methionine deficiency co-treated with Choline deficiency co-treated with Folic Acid deficiency] results in decreased methylation of SPAG9 gene (PMID 20938992)
- Folic Acid inhibits the reaction [1,2-Dimethylhydrazine results in increased expression of SPARC mRNA] (PMID 22206623)
- [Methionine deficiency co-treated with Choline deficiency co-treated with Folic Acid deficiency] results in increased expression of SPARC mRNA (PMID 20938992)
- [1,2-Dimethylhydrazine co-treated with Folic Acid] results in increased expression of SPARCL1 mRNA (PMID 22206623)
- [Methionine deficiency co-treated with Choline deficiency co-treated with Folic Acid deficiency] results in increased expression of SPARCL1 mRNA (PMID 20938992)
- [1,2-Dimethylhydrazine co-treated with Folic Acid] results in decreased expression of SPAST mRNA (PMID 22206623)
- [1,2-Dimethylhydrazine co-treated with Folic Acid] results in decreased expression of SPATA2 mRNA (PMID 22206623)
- Folic Acid inhibits the reaction [1,2-Dimethylhydrazine results in increased expression of SPATA6 mRNA] (PMID 22206623)
- [Methionine deficiency co-treated with Choline deficiency co-treated with Folic Acid deficiency] results in increased expression of SPATA6 mRNA (PMID 20938992)
- [1,2-Dimethylhydrazine co-treated with Folic Acid] results in decreased expression of SPATS2L mRNA (PMID 22206623)
- [1,2-Dimethylhydrazine co-treated with Folic Acid] results in decreased expression of SPCS1 mRNA (PMID 22206623)
- [1,2-Dimethylhydrazine co-treated with Folic Acid] results in decreased expression of SPCS2 mRNA (PMID 22206623)
- [1,2-Dimethylhydrazine co-treated with Folic Acid] results in decreased expression of SPCS3 mRNA (PMID 22206623)
- [Methionine deficiency co-treated with Choline deficiency co-treated with Folic Acid deficiency] results in increased expression of SPDL1 mRNA (PMID 20938992)
- [Methionine deficiency co-treated with Choline deficiency co-treated with Folic Acid deficiency] results in increased expression of SPEG mRNA (PMID 20938992)
- [Methionine deficiency co-treated with Choline deficiency co-treated with Folic Acid deficiency] results in increased methylation of SPEG gene (PMID 20938992)
- [Methionine deficiency co-treated with Choline deficiency co-treated with Folic Acid deficiency] results in decreased methylation of SPEN gene (PMID 20938992)
- Folic Acid inhibits the reaction [1,2-Dimethylhydrazine results in decreased expression of SPG11 mRNA] (PMID 22206623)
- [Methionine deficiency co-treated with Choline deficiency co-treated with Folic Acid deficiency] results in increased expression of SPG21 mRNA (PMID 20938992)
- [Methionine deficiency co-treated with Choline deficiency co-treated with Folic Acid deficiency] results in increased methylation of SPG21 gene (PMID 20938992)
- [1,2-Dimethylhydrazine co-treated with Folic Acid] results in increased expression of SPHK1 mRNA (PMID 22206623)
- [Methionine deficiency co-treated with Choline deficiency co-treated with Folic Acid deficiency] results in increased expression of SPHK1 mRNA (PMID 20938992)
- [1,2-Dimethylhydrazine co-treated with Folic Acid] results in decreased expression of SPHK2 mRNA (PMID 22206623)
- [Methionine deficiency co-treated with Choline deficiency co-treated with Folic Acid deficiency] results in decreased methylation of SPHK2 gene (PMID 20938992)
- [Methionine deficiency co-treated with Choline deficiency co-treated with Folic Acid deficiency] results in increased expression of SPI1 mRNA (PMID 20938992)
- [Methionine deficiency co-treated with Choline deficiency co-treated with Folic Acid deficiency] results in increased expression of SPIC mRNA (PMID 20938992)
- Folic Acid inhibits the reaction [1,2-Dimethylhydrazine results in decreased expression of SPICE1 mRNA] (PMID 22206623)
- [Methionine deficiency co-treated with Choline deficiency co-treated with Folic Acid deficiency] results in increased expression of SPIN2C mRNA (PMID 20938992)
- Folic Acid inhibits the reaction [1,2-Dimethylhydrazine results in increased expression of SPINK4 mRNA] (PMID 22206623)
- [Methionine deficiency co-treated with Choline deficiency co-treated with Folic Acid deficiency] results in increased expression of SPINK5 mRNA (PMID 20938992)
- [Methionine deficiency co-treated with Choline deficiency co-treated with Folic Acid deficiency] results in increased expression of SPINT1 mRNA (PMID 20938992)
- [Methionine deficiency co-treated with Choline deficiency co-treated with Folic Acid deficiency] results in increased methylation of SPINT1 gene (PMID 20938992)
- [Methionine deficiency co-treated with Choline deficiency co-treated with Folic Acid deficiency] results in increased expression of SPIRE1 mRNA (PMID 20938992)
- [Methionine deficiency co-treated with Choline deficiency co-treated with Folic Acid deficiency] results in increased expression of SPIRE2 mRNA (PMID 20938992)
- [Methionine deficiency co-treated with Choline deficiency co-treated with Folic Acid deficiency] results in increased methylation of SPIRE2 gene (PMID 20938992)
- [Methionine deficiency co-treated with Choline deficiency co-treated with Folic Acid deficiency] results in decreased methylation of SPOCK1 gene (PMID 20938992)
- [Methionine deficiency co-treated with Choline deficiency co-treated with Folic Acid deficiency] results in decreased methylation of and results in increased expression of SPON1 (PMID 20938992)
- [Methionine deficiency co-treated with Choline deficiency co-treated with Folic Acid deficiency] results in decreased methylation of SPON1 gene (PMID 20938992)
- [Methionine deficiency co-treated with Choline deficiency co-treated with Folic Acid deficiency] results in increased expression of SPON1 mRNA (PMID 20938992)
- Folic Acid inhibits the reaction [1,2-Dimethylhydrazine results in increased expression of SPOP mRNA] (PMID 22206623)
